Relations of Homo sapiens RPL17P22 in Comparative Toxicogenomics Database, through Pathway Commons

RPL17P22 is affected by chloropicrin [PMID 26352163].